EC 5.4.99.34: germanicol synthase (BRENDA)
Reaction: (3S)-2,3-epoxy-2,3-dihydrosqualene = germanicol
Class: Isomerases > Intramolecular transferases > Transferring other groups
Synonyms: multifunctional triterpene synthase, RsM1
BRENDA pathways: ginsenoside metabolism
KEGG pathways: Biosynthesis of secondary metabolites; Sesquiterpenoid and triterpenoid biosynthesis
MetaCyc pathways: avenacin A-1 biosynthesis; ginsenosides biosynthesis; glycyrrhetinate biosynthesis; lupeol biosynthesis; mangrove triterpenoid biosynthesis; oleanolate biosynthesis; pentacyclic triterpene biosynthesis; soybean saponin I biosynthesis

Protein:
- A0A142LT03; Malus domestica [Andre 2016]
- M1 (A8C980); Rhizophora stylosa [Basyuni 2007]

Natural substrates and products:
- although the MdOSC4 gene was expressed in the skins of all apple varieties under investigation, no germanicol or derivatives were detected at the metabolite level; Malus domestica [Andre 2016]
- (3S)-2,3-epoxy-2,3-dihydrosqualene <=> germanicol; Malus domestica [Andre 2016]

Substrates and products:
- gene MdOSC4 encodes a multifunctional oxidosqualene cyclase producing an oleanane-type triterpene, putatively identified as germanicol, as well as beta-amyrin and lupeol, in the proportion 82:14:4; Malus domestica [Andre 2016]
- the enzyme produces germanicol, beta-amyrin, and lupeol in the ratio of 63:33:4; Rhizophora stylosa [Basyuni 2007]
- (S)-2,3-oxidosqualene <=> beta-amyrin (via dammarenyl cation, low activity); Malus domestica [Andre 2016]
- (S)-2,3-oxidosqualene <=> lupeol (via dammarenyl cation, low activity); Malus domestica [Andre 2016]

Function:
- analysis of triterpenes from apple fruits in a collection of 20 contrasting apple cultivars, expression patterns of triterpene-related genes in different apple cultivars, overview; Malus domestica [Andre 2016]
- evolution (MdOSC4 contains the highly conserved DCTAE motif, which is implicated in substrate binding, and six repeats of the QW motifs, typical of the triterpene synthase superfamily, sequence comparisons and phylogenetic analysis); Malus domestica [Andre 2016]
- metabolism (analysis of biosynthetic pathway of triterpenic acids in apple fruits, overview); Malus domestica [Andre 2016]
- physiological function (the enzyme is involved in the biosynthesis of pentacyclic triterpenes, which, in apple, account for 32-70% of the epicuticular waxes, depending on the cultivar); Malus domestica [Andre 2016]

Source tissue:
- although the MdOSC4 gene was expressed in the skins of all apple varieties under investigation, no germanicol or derivatives were detected at the metabolite level; Malus domestica [Andre 2016]
- fruit; Malus domestica [Andre 2016]
- leaf; Rhizophora stylosa [Basyuni 2007]
- plant epidermis; Malus domestica [Andre 2016]

Cloning:
- expressed in Saccharomyces cerevisiae strain GIL77; Rhizophora stylosa [Basyuni 2007]
- gene OSC4, DNA and amino acid sequence determination and analysis, sequence comparisons and phylogenetic analysis, quantitative real-time PCR expression analysis of the enzyme in apple fruits, functional recombinant expression in Nicotiana benthamiana via transformation by Agrobacterium tumefaciens strain GV3101 resulting in production of germanicol, beta-amyrin, and lupeol; Malus domestica [Andre 2016]

Names used:
- multifunctional triterpene synthase; Rhizophora stylosa [Basyuni 2007]
- OCS4; Malus domestica [Andre 2016]
- RsM1; Rhizophora stylosa [Basyuni 2007]

References:
[Basyuni 2007] Basyuni, M.; Oku, H.; Tsujimoto, E.; Kinjo, K.; Baba, S.; Takara, K. Triterpene synthases from the Okinawan mangrove tribe, Rhizophoraceae (2007), FEBS J., 274, 5028-5042.
[Andre 2016] Andre, C.; Legay, S.; Deleruelle, A.; Nieuwenhuizen, N.; Punter, M.; Brendolise, C.; Cooney, J.; Lateur, M.; Hausman, J.; Larondelle, Y.; Laing, W. Multifunctional oxidosqualene cyclases and cytochrome P450 involved in the biosynthesis of apple fruit triterpenic acids (2016), New Phytol., 211, 1279-1294 .